Module: KDO2-lipid A modification pathway
KEGG module M00867
Class: Pathway modules > Glycan metabolism > Lipopolysaccharide metabolism

Reaction steps
1. H. pylori KDO2-lipid A => 1-Dephospho-KDO2-lipid A. H. pylori KDO2-lipid A + H2O <=> 1-Dephospho-KDO2-lipid A + Orthophosphate (R12201, EC 3.1.3.-); catalysed by lipid A 1-phosphatase (lpxE, K12977).
2. 1-Dephospho-KDO2-lipid A => 1-PEtN-KDO2-lipid A. Phosphatidylethanolamine + 1-Dephospho-KDO2-lipid A <=> Diacylglycerol + 1-PEtN-KDO2-lipid A (R12202, EC 2.7.8.43); catalysed by lipid A ethanolaminephosphotransferase (eptA, pmrC, K03760). Genes: E. coli eptA.
3. 1-PEtN-KDO2-lipid A => 1-PEtN-KDO-lipid A. 1-PEtN-KDO2-lipid A + H2O <=> 1-PEtN-KDO-lipid A + 3-Deoxy-D-manno-octulosonate (R12219, EC 3.2.1.144); catalysed by 3-deoxy-D-manno-octulosonic acid-hydrolase (kdoH1, K23082), 3-deoxy-D-manno-octulosonic acid-hydrolase (kdoH2, K23083).
4. 1-PEtN-KDO-lipid A => 4'-Dephosphorylated 1-PEtN-KDO-lipid A. 1-PEtN-KDO-lipid A + H2O <=> 4'-Dephosphorylated 1-PEtN-KDO-lipid A + Orthophosphate (R12203, EC 3.1.3.-); catalysed by lipid A 4'-phosphatase (lpxF, K23159).
5. 4'-Dephosphorylated 1-PEtN-KDO-lipid A => H. pylori KDO-lipid A. 4'-Dephosphorylated 1-PEtN-KDO-lipid A + H2O <=> H. pylori KDO-lipid A + (R)-3-(Tetradecanoyloxy)hexadecanoic acid (R12204, EC 3.1.1.-); catalysed by lipid A 3-O-deacylase (lpxR, K09953).

Required orthologs, block by block
1. lipid A 1-phosphatase (lpxE, K12977)
2. lipid A ethanolaminephosphotransferase (eptA, pmrC, K03760)
3. complex of 3-deoxy-D-manno-octulosonic acid-hydrolase (kdoH1, K23082) + 3-deoxy-D-manno-octulosonic acid-hydrolase (kdoH2, K23083)
4. lipid A 4'-phosphatase (lpxF, K23159)
5. lipid A 3-O-deacylase (lpxR, K09953)

Logical definition
K12977 K03760 K23082+K23083 K23159 K09953

Pathways
- Lipopolysaccharide biosynthesis (map00540)
- Metabolic pathways (map01100)

References
- Li H et al. Lipopolysaccharide Structure and Biosynthesis in Helicobacter pylori. Helicobacter 21:445-461 (2016) doi:10.1111/hel.12301
- Whitfield C and Trent MS. Biosynthesis and export of bacterial lipopolysaccharides. Annu Rev Biochem 83:99-128 (2014) doi:10.1146/annurev-biochem-060713-035600
